A lipid-related gene of Saccharomyces cerevisiae S288c (LIPID MAPS Proteome Database).

EC Number: 1.6.2.4
Biophysicochemical Properties: Kinetic parameters: KM=1.59 uM for cytochrome c {ECO:0000269 PubMed:11485306}; KM=1.46 uM for NADPH {ECO:0000269 PubMed:11485306}; Note=The Vmax of the reaction is 721 pmol/min/pmol enzyme towards cytochrome c, and 662 pmol/min/pmol enzyme toward NADPH.;
Catalytic Activity: NADPH + n oxidized hemoprotein = NADP(+) + n reduced hemoprotein. {ECO:0000269 PubMed:11485306, ECO:0000269 PubMed:9368374, ECO:0000269 PubMed:9468503}.
Cofactor: Name=FAD; Xref=ChEBI:CHEBI:57692; Evidence={ECO:0000269 PubMed:9468503}; Note=Binds 1 FAD per monomer. {ECO:0000269 PubMed:9468503};
Cofactor: Name=FMN; Xref=ChEBI:CHEBI:58210; Evidence={ECO:0000269 PubMed:9468503}; Note=Binds 1 FMN per monomer. {ECO:0000269 PubMed:9468503};
Disruption Phenotype: Accumulates 20% of ergosterol of wild type. {ECO:0000269 PubMed:9468503}.
Function: This enzyme is required for electron transfer from NADP to cytochrome P450 in microsomes. It can also provide electron transfer to heme oxygenase and cytochrome B5. Involved in ergosterol biosynthesis. Has NADPH-dependent ferrireductase activity on the plasma membrane. {ECO:0000269 PubMed:11485306, ECO:0000269 PubMed:1730736, ECO:0000269 PubMed:9368374, ECO:0000269 PubMed:9468503}.
Induction: By galactose and on the plasma membrane by iron or copper deficiency. Repressed by glucose. {ECO:0000269 PubMed:9368374}.
Ptm: Phosphorylated by the cyclin-CDK PCL1-PHO85. {ECO:0000269 PubMed:15082539}.
Similarity: Contains 1 FAD-binding FR-type domain. {ECO:0000255 PROSITE-ProRule:PRU00716}.
Similarity: Contains 1 flavodoxin-like domain. {ECO:0000255 PROSITE-ProRule:PRU00088}.
Similarity: In the C-terminal section; belongs to the flavoprotein pyridine nucleotide cytochrome reductase family. {ECO:0000305}.
Subcellular Location: Endoplasmic reticulum membrane; Single-pass membrane protein. Mitochondrion outer membrane; Single-pass membrane protein. Cell membrane; Single-pass membrane protein. Microsome.
Subunit: Interacts with PCL1. {ECO:0000269 PubMed:15082539, ECO:0000269 PubMed:16407065}.
GO function: electron carrier activity (IDA); FMN binding (IEA); iron ion binding (IEA); NADPH-hemoprotein reductase activity (IDA)
GO process: ergosterol biosynthetic process (IMP)
GO component: endoplasmic reticulum (IEA); integral component of membrane (IEA); mitochondrial outer membrane (IEA); plasma membrane (IEA)
Domains: FAD-binding, type 1; Ferredoxin reductase-type FAD-binding domain; Flavodoxin; Flavodoxin/nitric oxide synthase; Flavoprotein pyridine nucleotide cytochrome reductase; Flavoprotein-like; NADPH-cytochrome P450 reductase; NADPH-cytochrome p450 reductase, FAD-binding, alpha-helical domain-3; Oxidoreductase FAD/NAD(P)-binding; Riboflavin synthase-like beta-barrel

The entry described above is NCP1, Ncp1p (Saccharomyces cerevisiae S288c).